Dephosphorylation of PER

Organism: Drosophila melanogaster
Source: Reactome R-DME-432620

Part of: Circadian Clock pathway

Spatzle (SPZ) dimer binding leads to Toll (TL) receptor homodimerisation and activation.
References, PMID: 16139204

Steps (the source gives no order):

Reaction 1: Cytosolic PP2A dephosphorylates phosphorylated PER complexed with TIM and DCO
The protein phosphatase PP2A, formed of PP2A-29B:Microtubule star (MTS):Twins (TWS), helps stabilise hyperphosphorylated Period (PER), within the PER:DCO complex, by dephosphorylating it and so prevent it from degradation. PP2A likely dephosphorylates the site phosphorylated by Casein kinase 1epsilon orthologue, Discs Overgrown (DCO) as it stabilises PER.
TIM:Phospho (multi-site 1) PER:DCO -> TIM:PER:DCO + 17 Pi
Takes place in: cytosol
Catalyst: PP2A, protein serine/threonine phosphatase activity (EC 3.1.3.16)
Where:
  TIM:Phospho (multi-site 1) PER:DCO = complex of Phospho (multi-site 1) PER, TIM, DCO
  Phospho (multi-site 1) PER: with O-phospho-L-serine at 47
  TIM:PER:DCO = complex of TIM, DCO, PER
  PP2A = complex of PP2A-29B, MTS, TWS
References, PMID: 17575052, 14980226, 18593878
Follows, from another pathway: Phosphorylated PER binds to TIM (in Phosphorylation of PER and TIM)

Reaction 2: Cytosolic PP2A dephosphorylates phosphorylated PER complexed with DCO
The protein phosphatase PP2A, formed of PP2A-29B:Microtubule star (MTS):Twins (TWS), helps stabilise hyperphosphorylated Period (PER), within the PER:DCO complex, by dephosphorylating it and so prevent it from degradation. PP2A likely dephosphorylates the site phosphorylated by Casein kinase 1epsilon orthologue, Discs Overgrown (DCO) as it stabilises PER.
Phospho (multi-site 1) PER:DCO -> PER:DCO + 17 Pi
Takes place in: cytosol
Catalyst: PP2A, protein serine/threonine phosphatase activity (EC 3.1.3.16)
Where:
  Phospho (multi-site 1) PER:DCO = complex of Phospho (multi-site 1) PER, DCO
  PER:DCO = complex of DCO, PER
References, PMID: 17575052, 14980226, 18593878
Follows, from another pathway: PER is phosphorylated by DCO (in Phosphorylation of PER and TIM)
Leads on, in another pathway, to: PER is phosphorylated by DCO (in Phosphorylation of PER and TIM)

Reaction 3: Nuclear PP2A dephosphorylates phosphorylated PER
The protein phosphatase PP2A, formed of PP2A-29B:Microtubule star (MTS):Widerborst (WDB), helps stabilise hyperphosphorylated Period (PER) by dephosphorylating it and so prevent it from degradation. PP2A also seems to speed up nuclear import of PER. This is probably a secondary effect of stabilising PER.
Phospho TIM:Phospho CLK:CYC:Phospho (multi-site 2) PER:DCO -> 20 Pi + Phospho TIM:Phospho CLK:CYC:PER:DCO
Takes place in: nucleoplasm
Catalyst: PP2A, protein serine/threonine phosphatase activity (EC 3.1.3.16)
Where:
  Phospho TIM:Phospho CLK:CYC:Phospho (multi-site 2) PER:DCO = complex of Phospho CLK, Phospho (multi-site 2) PER, CYC, DCO, Phospho TIM
  Phospho CLK: with phosphorylated residue
  Phospho (multi-site 2) PER: with O-phospho-L-serine at 47, O-phospho-L-serine at 149, O-phospho-L-serine at 151, O-phospho-L-serine at 153
  Phospho TIM: with phosphorylated residue
  Phospho TIM:Phospho CLK:CYC:PER:DCO = complex of Phospho CLK, CYC, DCO, Phospho TIM, PER
References, PMID: 14980226, 18593878
Follows, from another pathway: CLK:CYC heterodimer dissociates from per, tim, vri, and Pdp1 genes (in Transcription repression by PER and activation by PDP1)

Genes (9): Clk, Pp2A-29B, cyc, dco, mts, per, tim, tws, wdb